A drug

Properties
Formula: C16H7N2O5. Na
Exact mass: 330.0253
Mol weight: 330.23

Efficacy
Anticataract

The drug described above: Pirenoxine sodium salt
KEGG drug D08388
Also called: Clarvisan (TN)

Cross-references
CAS: 51410-30-1
PubChem: 96025074
LigandBox: D08388
